# BRAP
Type: protein
Organism: Homo sapiens
Identifier: Q7Z569
Protein name: BRCA1-associated protein

Targets:
- BRAP up-regulates the activity of CDC14A by polyubiquitination. PMID 19152073
- BRAP destabilizes BRAP by ubiquitination. PMID 23105109
- BRAP destabilizes KSR1 by ubiquitination. PMID 23105109
- BRAP destabilizes USP15 by ubiquitination. PMID 23105109